Organism: Pseudomonas savastanoi (Pseudomonas syringae pv. savastanoi)

Member: Trehalose-6-phosphate synthase, gene otsA, UniProt Q6JTB2, EC 2.4.1.15
  D-glucose 6-phosphate + UDP-alpha-D-glucose = alpha,alpha-trehalose 6-phosphate + UDP + H(+) [RHEA:18889]
  Function: Probably involved in the osmoprotection via the biosynthesis of trehalose. Catalyzes the transfer of glucose from UDP-alpha-D-glucose (UDP-Glc) to D-glucose 6-phosphate (Glc-6-P) to form trehalose-6-phosphate. Acts with retention of the anomeric configuration of the UDP-sugar donor.
  Evidence for the pathway: by similarity

Pathway: trehalose biosynthesis (glycan biosynthesis) in Pseudomonas savastanoi (Pseudomonas syringae pv. savastanoi).
